EC 1.14.11.27: [histone H3]-dimethyl-L-lysine36 demethylase (BRENDA) (part 1 of 2)
Synonyms: dKDM2, dKDM4A, dRAF, GASC1, H3-K36 demethylase, H3-K36-specific demethylase, H3K36 demethylase, H3K36me2 demethylase, H3K36me2 histone demethylase, H3K36me2-specific demethylase, histone H3 lysine 36 demethylase, histone H3 lysine 36 dimethyl–specific demethylase, histone-lysine(H3-K36) demethylase, Jhd1, JHDM1A, Jhdm1b/Kdm2b, JmjC domain histone demethylase, JmjC domain-containing histone demethylase 1, JmjC domain-containing histone demethylase 1A, JMJD2, JMJD2A, JMJD5, JMJD7, KDM2b/JHDM1b, KDM4, KDM4A, KDM4B, Kdm4c, KDM4D, KDM8, lysine demethylase, More, Ndy1, PfJmjC1, PfSET1, scJHDM1, SET1, [histone-H3]-lysine-36 demethylase 1

Protein:
- Homo sapiens, Saccharomyces cerevisiae, Drosophila melanogaster, Mus musculus, Mus musculus C57/BL6J [Tsukada 2006, Lan 2009, He 2011, Ishimura 2012, Pan 2012, Fnu 2011, Polytarchou 2008]
- gene JHDM1A; Sus scrofa [Peng 2011]
- gene MAL8P1.111; gene PFF1440w; Plasmodium falciparum [Cui 2008]
- histone demethylases Ndy1; Rattus norvegicus [Pfau 2008]
- JHD1 (P40034); Saccharomyces cerevisiae [Ryu 2014, Separovich 2022]
- JHD1 (P40034) (histone demethylase Jhd1); Saccharomyces cerevisiae [Fang 2007]
- JMJD7 (P0C870), KDM8 (Q8N371) (JMJD7 (P0C870): cf. EC 1.14.11.63; KDM8 (Q8N371): cf. EC 1.14.11.73); Homo sapiens [Liu 2017]
- Kdm2 (Q9VHH9) (gene dkkdm2); Drosophila melanogaster [Lagarou 2008]
- Kdm2a (P59997), Kdm2b (Q6P1G2); Mus musculus [Turberfield 2019]
- Kdm2b (Q6P1G2); Mus musculus [He 2008]
- KDM2B (Q8NHM5); Homo sapiens [Kwon 2021, Staberg 2018]
- KDM4A (O75164) (cf. EC 1.14.11.65, EC 1.14.11.66, EC 1.14.11.69); Homo sapiens [Zhou 2017]
- KDM4A (O75164) (cf. EC 1.14.11.65, EC 1.14.11.69, EC 1.14.11.66); Homo sapiens [Ding 2020]
- KDM4A (O75164), KDM4B (O94953), KDM4D (Q6B0I6), KDM4C (Q9H3R0); Homo sapiens [Kupershmit 2014]
- KDM4A (O75164), KDM4C (Q9H3R0) (KDM4B; KDM4A (O75164): KDM4A; KDM4A; KDM4C (Q9H3R0): KDM4C; KDM4C); Homo sapiens [Hillringhaus 2011]
- Kdm4a (Q8BW72) (cf. EC 1.14.11.65, EC 1.14.11.66, EC 1.14.11.69); Mus musculus [Zhou 2017]

Natural substrates and products:
- Ndy1 is a physiological inhibitor of senescence in dividing cells and inhibition of senescence depends on histone H3 demethylation; Rattus norvegicus [Pfau 2008]
- dynamic nature of histone methylation regulation on four of the main lysine sites of methylation on histone H3 and H4 tails, i.e. H3K4, H3K9, H3K27 and H3K36, overview. Methylation of non-histone proteins may be a general means to regulate epigenetic information; Drosophila melanogaster [Lan 2009]
- enzyme Jhd1 is also active on H3K9 methyl groups; Saccharomyces cerevisiae [Ryu 2014]
- histone methyl-lysine marks display dynamic changes during the parasite asexual erythrocytic cycle, suggesting that they constitute an important epigenetic mechanism of gene regulation in malaria parasites; Plasmodium falciparum [Cui 2008]
- substrate specificity of Jhdm1b in vivo using HEK293 cells overexpressing the enzyme, overview; Mus musculus [He 2008]
- [histone H3]-N6,N6-dimethyl-L-lysine 36 + 2-oxoglutarate + O2 -> [histone H3]-N6-methyl-L-lysine 36 + succinate + formaldehyde + CO2; Mus musculus [Polytarchou 2008]
- [histone H3]-N6,N6-dimethyl-L-lysine36 + 2 2-oxoglutarate + 2 O2 -> [histone H3]-L-lysine36 + 2 succinate + 2 formaldehyde + 2 CO2 (H3K36 demethylation activity of the fly dKDM4A is dramatically stimulated upon HP1a association); Drosophila melanogaster [Lan 2009]
- [histone H3]-N6,N6-dimethyl-L-lysine36 + 2 2-oxoglutarate + 2 O2 -> [histone H3]-L-lysine36 + 2 succinate + 2 formaldehyde + 2 CO2 (predicted site-specificity from phylogenetic analysis); Plasmodium falciparum [Cui 2008]
- [histone H3]-N6,N6-dimethyl-L-lysine36 + 2 2-oxoglutarate + 2 O2 -> [histone H3]-L-lysine36 + 2 succinate + 2 formaldehyde + 2 CO2 (removal of histone H3 Lys36 dimethylation is coupled to histone H2A monoubiquitinylation, overview); Drosophila melanogaster [Lagarou 2008]
- [histone H3]-N6,N6-dimethyl-L-lysine36 + 2 2-oxoglutarate + 2 O2 -> [histone H3]-L-lysine36 + 2 succinate + 2 formaldehyde + 2 CO2 (the effect of Jhdm1b on cell proliferation and cellular senescence is mediated through de-repression of p15Ink4b as loss of p15Ink4b function rescues cell proliferation defects in Jhdm1b knockdown cells); Mus musculus [He 2008]
- [histone H3]-N6,N6-dimethyl-L-lysine9 + 2 2-oxoglutarate + 2 O2 -> [histone H3]-L-lysine9 + 2 succinate + 2 formaldehyde + 2 CO2 (predicted site-specificity from phylogenetic analysis); Plasmodium falciparum [Cui 2008]
- [histone H3]-N6-methyl-L-lysine 36 + 2-oxoglutarate + O2 -> [histone H3]-L-lysine 36 + succinate + formaldehyde + CO2; Mus musculus [Polytarchou 2008]
- histone H3 N6,N6,N6-trimethyl-L-lysine26 + 2-oxoglutarate + O2 -> histone H3 N6,N6-dimethyl-L-lysine26 + succinate + formaldehyde + CO2; Homo sapiens [Kupershmit 2014]
- histone H3 N6,N6,N6-trimethyl-L-lysine36 + 2-oxoglutarate + O2 -> histone H3 N6,N6-dimethyl-L-lysine36 + succinate + formaldehyde + CO2; Saccharomyces cerevisiae, Homo sapiens [Ryu 2014, Kupershmit 2014]
- histone H3 N6,N6,N6-trimethyl-L-lysine9 + 2-oxoglutarate + O2 -> histone H3 N6,N6-dimethyl-L-lysine9 + succinate + formaldehyde + CO2; Homo sapiens [Kupershmit 2014]
- histone H3-N6,N6,N6-trimethyl-L-lysine36 + 2-oxoglutarate + O2 -> histone H3-N6,N6-dimethyl-L-lysine36 + succinate + formaldehyde + CO2; Homo sapiens [Hillringhaus 2011]
- histone H3-N6,N6-dimethyl-L-lysine36 + 2-oxoglutarate + O2 -> histone H3-N6-methyl-L-lysine36 + succinate + formaldehyde + CO2; Mus musculus, Homo sapiens [Ishimura 2012, Hillringhaus 2011, Fnu 2011]
- histone H3-N6,N6-dimethyl-L-lysine36 + 2-oxoglutarate + O2 -> histone H3-N6-methyl-L-lysine36 + succinate + formaldehyde + CO2 (KDM2b/JHDM1b is an H3K36me2-specific demethylase); Homo sapiens [He 2011]
- histone H3-N6,N6-dimethyl-L-lysine36 + 2-oxoglutarate + O2; comment, then products: Jhdm1a is a histone demethylase that specifically demethylates dimethylated H3K36 histone H3-N6-methyl-L-lysine36 + succinate + formaldehyde + CO2; Mus musculus, Homo sapiens, Mus musculus C57/BL6J [Pan 2012]
- protein C/EBPalpha-N6,N6-dimethyl-L-lysine + 2-oxoglutarate + O2 -> protein C/EBPalpha-N6-methyl-L-lysine + succinate + formaldehyde + CO2; Mus musculus, Mus musculus C57/BL6J [Pan 2012]
- protein C/EBPalpha-N6,N6-dimethyl-L-lysine + 2-oxoglutarate + O2; comment, then products: Jhdm1a actively demethylates dimethylated H3K36 on the C/EBPalpha locus protein C/EBPalpha-N6-methyl-L-lysine + succinate + formaldehyde + CO2; Homo sapiens [Pan 2012]

Substrates and products:
- Jhdm1b, like its paralogue, JHDM1A, can specifically demethylate H3K36me2 and H3K36me1 histone substrates, but they are not active on methylated Lys4; Mus musculus [He 2008]
- KDM4D and -E only act on H3K9, with no evidence for demethylation of H3K36, while KDM4A/B/C act on both H3K9 and, less efficiently, on H3K36-methylated substrates. No activity by all isozymes with H3K4me3, H3K9me1, and H3K27me3; Homo sapiens [Hillringhaus 2011]
- no substrate: methyl-histone 3 L-lysine 4, histone 3 L-lysine 79; Saccharomyces cerevisiae [Fang 2007]
- the enzyme also demethylates [histone H3]-N6,N6-dimethyl-L-lysine36; Plasmodium falciparum [Cui 2008]
- the enzyme is active on H3 trimethylated at K4 and dimethylated at K36, it might preferentially demethylate H3 trimethylated at K4 (EC 1.14.11.67); Mus musculus [Polytarchou 2008]
- the enzymealso demethylates [histone H3]-N6,N6-dimethyl-L-lysine9; Plasmodium falciparum [Cui 2008]
- [histone H3]-N6,N6,N6-trimethyl-L-lysine4 + 3 2-oxoglutarate + 3 O2 -> [histone H3]-L-lysine4 + 3 succinate + 3 formaldehyde + 3 CO2 (predicted site-specificity from phylogenetic analysis); Plasmodium falciparum [Cui 2008]
- [histone H3]-N6,N6-dimethyl-L-lysine36 + 2 2-oxoglutarate + 2 O2 -> [histone H3]-L-lysine36 + 2 succinate + 2 formaldehyde + 2 CO2; Drosophila melanogaster, Mus musculus [Lagarou 2008, He 2008, Lan 2009]
- [histone H3]-N6,N6-dimethyl-L-lysine4 + 2 2-oxoglutarate + 2 O2 -> [histone H3]-L-lysine4 + 2 succinate + 2 formaldehyde + 2 CO2 (predicted site-specificity from phylogenetic analysis); Plasmodium falciparum [Cui 2008]
- [histone H3]-N6-methyl-L-lysine4 + 2-oxoglutarate + O2 -> [histone H3]-L-lysine4 + succinate + formaldehyde + CO2 (predicted site-specificity from phylogenetic analysis); Plasmodium falciparum [Cui 2008]
- dimethyl-histone 3 L-lysine 36 + 2-oxoglutarate + O2 -> methyl-histone 3 L-lysine 36 + succinate + formaldehyde + CO2; Saccharomyces cerevisiae [Fang 2007]
- histone H3-N6,N6,N6-trimethyl-L-lysine36 + 2-oxoglutarate + O2 -> histone H3-N6,N6-dimethyl-L-lysine36 + succinate + formaldehyde + CO2 (substrate is preferred compared to histone H3-N6,N6-dimethyl-L-lysine36); Homo sapiens [Hillringhaus 2011]
- histone H3-N6,N6-dimethyl-L-lysine36 + 2-oxoglutarate + O2 -> histone H3-N6-methyl-L-lysine36 + succinate + formaldehyde + CO2; Homo sapiens, Mus musculus, Mus musculus C57/BL6J [He 2011, Pan 2012]
- histone H3-N6,N6-dimethyl-L-lysine36 + 2-oxoglutarate + O2 -> histone H3-N6-methyl-L-lysine36 + succinate + formaldehyde + CO2 (low activity); Homo sapiens [Hillringhaus 2011]
- histone H3-N6,N6-dimethyl-L-lysine36 + 2-oxoglutarate + O2 Jhdm1a is a histone demethylase that specifically demethylates dimethylated H3K36; products: histone H3-N6-methyl-L-lysine36 + succinate + formaldehyde + CO2; Mus musculus, Homo sapiens, Mus musculus C57/BL6J [Pan 2012]
- protein 6-N,6-N-dimethyl-L-lysine + 2-oxoglutarate + O2 -> protein 6-N-methyl-L-lysine + succinate + formaldehyde + CO2 (specifically demethylates Lys36 of histone H3); Saccharomyces cerevisiae [Tsukada 2006]
- protein 6-N-methyl-L-lysine + 2-oxoglutarate + O2 -> protein L-lysine + succinate + formaldehyde + CO2 (specifically demethylates Lys36 of histone H3); Saccharomyces cerevisiae [Tsukada 2006]
- protein C/EBPalpha-N6,N6-dimethyl-L-lysine + 2-oxoglutarate + O2 -> protein C/EBPalpha-N6-methyl-L-lysine + succinate + formaldehyde + CO2; Mus musculus, Homo sapiens, Mus musculus C57/BL6J [Pan 2012]
- protein C/EBPalpha-N6,N6-dimethyl-L-lysine + 2-oxoglutarate + O2 Jhdm1a actively demethylates dimethylated H3K36 on the C/EBPalpha locus; products: protein C/EBPalpha-N6-methyl-L-lysine + succinate + formaldehyde + CO2; Homo sapiens [Pan 2012]
- protein N6,N6-dimethyl-L-lysine + 2-oxoglutarate + O2 -> protein N6-methyl-L-lysine + succinate + formaldehyde + CO2 (specifically demethylates Lys36 of histone H3); Homo sapiens [Tsukada 2006]
- protein N6-methyl-L-lysine + 2-oxoglutarate + O2 -> protein L-lysine + succinate + formaldehyde + CO2 (specifically demethylates Lys36 of histone H3); Homo sapiens [Tsukada 2006]
- serum response factor N6-methyl-L-lysine165 + 2-oxoglutarate + O2 -> serum response factor L-lysine165 + succinate + formaldehyde + CO2; Homo sapiens [Kwon 2021]

Metals and ions:
- Fe2+ (required); Homo sapiens [Tsukada 2006]
- Fe2+ (required for catalysis); Saccharomyces cerevisiae [Ryu 2014]
- Iron (Fe2+ is required); Saccharomyces cerevisiae [Fang 2007]
- Zn2+ (structure of Zn2+ binding sites of the isozymes, overview); Homo sapiens [Hillringhaus 2011]

Activators (+):
- ascorbate (required for optimal activity); Homo sapiens [Tsukada 2006]
- ascorbate (stimulation); Saccharomyces cerevisiae [Fang 2007]
- fisetin (fisetin induces DNA damage via critical transcription factor RFXAP/KDM4A-dependent histone H3K36 demethylation, thus causing inhibition of proliferation in pancreatic adenocarcinoma (PDAC). Fisetin inhibits cell proliferation and induces DNA damage and S-phase arrest in PDAC. Expression of RFXAP and other DNA-damage response genes is upregulated by fisetin. RFXAP targets KDM4A. Overexpression of RFXAP upregulates KDM4A and attenuates methylation of H3K36, impairing DNA repair and enhancing the DNA damage induced by fisetin); Homo sapiens [Ding 2020]
- HP1a (H3K36 demethylation activity of the fly dKDM4A is dramatically stimulated upon HP1a association); Drosophila melanogaster [Lan 2009]

Function:
- ectopic expression of Kdm2b/Jhdm1b is sufficient to transform hematopoietic progenitors; Homo sapiens [He 2011]
- nuclear protein Jmjd5 or Kdm8 is a histone lysine demethylase that contains a JmjC domain in the C-terminal region; Mus musculus [Ishimura 2012]
- substrate selectivity is determined by multiple interactions within the catalytic domain but outside the active site, structural basis of sequence celectivity between KDM4 members, overview; Homo sapiens [Hillringhaus 2011]
- evolution (JMJD5/KDM8 is a member of the JmjC family); Mus musculus [Ishimura 2012]
- evolution (human JMJD2 (KDM4) H3K9 and H3K36 demethylases can be divided into members that act on both H3K9 and H3K36 and H3K9 alone, structural and phylogenetic analysis, overview. KDM4A/B/C act on both H3K9 and, less efficiently, on H3K36-methylated substrates, substrate selectivity of the human KDM4 histone demethylase subfamily, overview); Homo sapiens [Hillringhaus 2011]
- evolution (two families of lysine demethylases (KDM) are identified. The KDM4 family consists of four members: KDM4A, KDM4B, KDM4C and KDM4D); Homo sapiens [Kupershmit 2014]
- expression of the wild-type Jhdm1a, but not the H212A point mutant, decreased the expression of PEPCK and G6Pase in diabetic ob/ob mice; Mus musculus [Pan 2012]
- malfunction (Jmjd5-/- embryos show severe growth retardation, resulting in embryonic lethality at the mid-gestation stage, Cdkn1a expression is upregulated in Jmjd5neo/neo MEFs and Jmjd5-/- embryos, which is responsible for the growth defects. phenotypes, overview. Jmjd5neo/neo hypomorphic mouse embryonic fibroblasts proliferate more slowly than wild-type); Mus musculus [Ishimura 2012]
- malfunction (Ndy1 knockdown by siRNA enhances sensitivity to oxidative stress, downregulation of Ndy1 activates the phosphorylation of AMPK, JNK, and p38MAPK and the cleavage of caspase-3 both before and after treatment with H2O2, Ndy1 overexpression protects cells against oxidative stress, overexpression of Ndy1 inhibits the phosphorylation of AMPK, JNK, and p38MAPK and the cleavage of caspase-3 both before and after treatment with H2O2. Knocking down Ndy1 sensitizes the cells to H2O2-induced oxidative stress. Genes Nqo1 and Prdx4 are direct Ndy1 targets. First, Ndy1 but not its DELTACXXC mutant binds specific regions in the promoters of both genes. Second, whereas Ndy1 upregulates their expression, the DELTACXXC mutant does not, suggesting that binding to the promoter region is necessary for their induction); Mus musculus [Polytarchou 2008]
- malfunction (changes in RENT component recruitment at NTS regions due to loss of H3 methylases or demethylases); Saccharomyces cerevisiae [Ryu 2014]
- malfunction (depletion of Kdm2b/Jhdm1b in hematopoietic progenitors significantly impairs Hoxa9/Meis1-induced leukemic transformation. In leukemic stem cells, knockdown of Kdm2b/Jhdm1b impairs their self-renewing capability in vitro and in vivo); Homo sapiens [He 2011]
- malfunction (dysregulated expression of KDM4A-D family promotes chromosomal instabilities); Homo sapiens [Kupershmit 2014]
- malfunction (dysregulated expression of KDM4A-D family promotes chromosomal instabilities. Depletion or overexpression of KDM4B does not leads to an increase in the frequency of abnormal mitotic cells and has no detectable effect on mitotic chromosome segregation); Homo sapiens [Kupershmit 2014]
- malfunction (dysregulated expression of KDM4A-D family promotes chromosomal instabilities. Depletion or overexpression of KDM4C, but not KDM4B, leads to over 3fold increase in the frequency of abnormal mitotic cells showing either misaligned chromosomes at metaphase, anaphase-telophase lagging chromosomes or anaphase-telophase bridges. Overexpression of a KDM4C demethylase dead mutant has no detectable effect on mitotic chromosome segregation); Homo sapiens [Kupershmit 2014]
- malfunction Jhdm1a knockdown mice are still able to maintain normal glycemia, but display higher glucose production upon injection of the gluconeogenic substrate pyruvate; Mus musculus [Pan 2012]
- malfunction silencing of Jhdm1a promotes liver glucose synthesis, while its exogenous expression reduces blood glucose level in vivo; Homo sapiens [Pan 2012]
- metabolism (Ndy1 epigenetically regulates several redox genes and the regulation of these genes by Ndy1 is responsible for the modulation of H2O2 levels and for the resistance of Ndy1-expressing cells to oxidative stress. Genes Nqo1 and Prdx4 are direct Ndy1 targets); Mus musculus [Polytarchou 2008]
- metabolism (dKDM2 couples histone H2A ubiquitylation to histone H3 demethylation during Polycomb group gene silencing as a mode of histone crosstalk, the enzyme acts as part of the dRING-associated factor, dRAF, a Polycomb group silencing complex harboring also the histone H2A ubiquitin ligase dRING, Posterior sex combs and the F-box protein, overview. dRAF and PCR1 are separtate Polycomb group complexes, dKDM2 and PRC1 control overlapping transcriptomes, mechanisms, overview); Drosophila melanogaster [Lagarou 2008]
- metabolism (different roles of histone H3 methylases in regulating Net1/Sir2 recruitment to rDNA regions and the resultant rDNA silencing. In particular, both H3K4 and H3K79 methylation by Set1 and Dot1 positively regulate rDNA silencing, whereas H3K36 methylation by Set2 has the opposite effect); Saccharomyces cerevisiae [Ryu 2014]
- physiological function (JHDM1A plays an central role in gene silencing, cell cycle, cell growth and cancer development through histone H3K36 demethylation modification); Sus scrofa [Peng 2011]
- physiological function (JMJD5 has divalent cation-dependent protease activities that preferentially cleave the tails of histones 2, 3, or 4 containing methylated arginines. After the initial specific cleavage, JMJD5 acting as aminopeptidase, progressively digests the C-terminal products. JMJD5-deficient fibroblasts exhibit dramatically increased levels of methylated arginines and histones); Homo sapiens [Liu 2017]
- physiological function (JMJD5 has divalent cation-dependent protease activities that preferentially cleave the tails of histones 2, 3, or 4 containing methylated arginines. After the initial specific cleavage, JMJD5 acting as aminopeptidase, progressively digests the C-terminal products. JMJD5-deficient fibroblasts exhibit dramatically increased levels of methylated arginines and histones. Depletion of JMJD7 in breast cancer cells greatly decreases cell proliferation); Homo sapiens [Liu 2017]
- physiological function (JmjC domain histone H3K36me2/me1 demethylase KDM2B is highly expressed in glioblastoma surgical specimens compared to normal brain. Targeting KDM2B function genetically or pharmacologically impairs the survival of patient-derived primary glioblastoma cells through the induction of DNA damage and apoptosis and sensitizes them to chemotherapy. KDM2B loss decreases the cancer stem-like cells pool, which is potentiated by coadministration of chemotherapy); Homo sapiens [Staberg 2018]
- physiological function (Jmjd5 is involved in the maintenance of H3K36me2 at the Cdkn1a locus); Mus musculus [Ishimura 2012]
- physiological function (KDM2B demethylates serum response factor residue K165 to negatively regulate muscle differentiation. KDM2B inhibits skeletal muscle differentiation by inhibiting the transcription of SRF-dependent genes. Both KDM2B and histone methyltransferase SET7 regulate the balance of SRF K165 methylation. SRF K165 methylation is required for the transcriptional activation of SRF and for the promoter occupancy of SRF-dependent genes); Homo sapiens [Kwon 2021]
- physiological function (Kdm2b/Jhdm1b functions as an oncogene and plays a critical role in leukemia development and maintenance, KDM2b/JHDM1b is required for initiation and maintenance of acute myeloid leukemia. Functions of Kdm2b/Jhdm1b are mediated by its silencing of p15Ink4b expression through active demethylation of histone H3-N6,N6-dimethyl-L-lysine. Kdm2b/Jhdm1b directly regulates p15Ink4b expression in leukemic cells); Homo sapiens [He 2011]
- physiological function (catalyzes the demethylation of di- and trimethylated Lys9 (reactions of EC 1.14.11.65 and 1.14.11.66) and Lys36 in histone H3 (reactions of EC 1.14.11.27 and 1.14.11.69). Jmjd2a responds to 5-hydroxytryptamine and promotes the expression of the brain-derived neurotrophic factor (Bdnf), a protein critically involved in neuropathic pain. JMJD2A binds to the promoter of Bdnf and demethylates H3K9me3 and H3K36me3 at the Bdnf promoter to promote the expression of Bdnf); Homo sapiens [Zhou 2017]
- physiological function (catalyzes the demethylation of di- and trimethylated Lys9 (reactions of EC 1.14.11.65 and 1.14.11.66) and Lys36 in histone H3 (reactions of EC 1.14.11.27 and 1.14.11.69). Jmjd2a responds to 5-hydroxytryptamine and promotes the expression of the brain-derived neurotrophic factor (Bdnf), a protein critically involved in neuropathic pain. JMJD2A binds to the promoter of Bdnf and demethylates H3K9me3 and H3K36me3 at the Bdnf promoter to promote the expression of Bdnf. JMJD2A promotes the expression of Bdnf during neuropathic pain and neuron-specific knockout of Jmjd2a blocks the hypersensitivity of mice undergoing chronic neuropathic pain); Mus musculus [Zhou 2017]
- physiological function (changes in histone H3 lysine methylation levels distinctly regulate rDNA silencing by recruiting different silencing proteins to rDNA, thereby contributing to rDNA silencing and nucleolar organization in yeast. Jhd1 positively affects transcription); Saccharomyces cerevisiae [Ryu 2014]
- physiological function (demethylation of H3K36 reduces DSB repair. Expression of JHDM1a decreases the association of early NHEJ repair components with an induced DSB and decreased DSB repair); Homo sapiens [Fnu 2011]
- physiological function (histone H3 lysine 36 demethylase activity of the CpG islands (CGI) binding KDM2 proteins contributes only modestly to the H3K36me2-depleted state at CGI-associated gene promoters and is dispensable for normal gene expression. KDM2 proteins play a widespread and demethylase-independent role in constraining gene expression from CGI-associated gene promoters. KDM2 proteins shape RNA Polymerase II occupancy but not chromatin accessibility at CGI-associated promoters); Mus musculus [Turberfield 2019]
- physiological function (histone methyl-L-lysine marks display dynamic changes during the parasite asexual erythrocytic cycle, suggesting that they constitute an important epigenetic mechanism of gene regulation in malaria parasites); Plasmodium falciparum [Cui 2008]
- physiological function (histone methyl-lysine marks display dynamic changes during the parasite asexual erythrocytic cycle, suggesting that they constitute an important epigenetic mechanism of gene regulation in malaria parasites); Plasmodium falciparum [Cui 2008]
- physiological function (in vivo, the enzyme cooperates with Polycomb but antagonizes gene activation by particular trxG methyltransferases, gene dkdm2 is an enhancer of Polycomb but a suppressor of histone methyltransferases trx and ash1); Drosophila melanogaster [Lagarou 2008]
- physiological function (the H3K36 demethylase Jhdm1b/Kdm2b regulates cell proliferation and senescence through p15(Ink4b), Jhdm1b targets the p15Ink4b locus and regulates its expression in an enzymatic activity-dependent manner, overview); Mus musculus [He 2008]
- physiological function (the JmjC domain histone demethylase Ndy1 regulates redox homeostasis and protects cells from oxidative stress. Ndy1 promotes the expression of genes encoding the antioxidant enzymes aminoadipic semialdehyde synthase (Aass), NAD(P)H quinone oxidoreductase-1 (Nqo1), peroxiredoxin-4 (Prdx4), and serine peptidase inhibitor b1b (Serpinb1b) and represses the expression of interleukin-19. At least two of these genes (Nqo1 and Prdx4) are regulated directly by Ndy1, which binds to specific sites within their promoters and demethylates promoter-associated histone H3 dimethylated at K36 and histone H3 trimethylated at K4. Simultaneous knockdown of Aass, Nqo1, Prdx4, and Serpinb1b in Ndy1-expressing cells to levels equivalent to those detected in control cells is sufficient to suppress the Ndy1 redox phenotype. The enzyme protects cells against oxidative stress by inhibiting reactive oxygen species-dependent signaling, overview. Ndy1 inhibits the oxidation of deoxyguanosine and DNA damage, and the accumulation of H2O2 in both H2O2-treated and untreated cells. Ndy1 enhances the antioxidant activity of cells. The gene Serpinb1b, upregulated by Ndy1, and gene IL-19, which is downregulated by Ndy1, play indirect roles in redox homeostasis, overview. Endogenous Ndy1 is a physiological redox regulator of the cellular response to oxidative stress. Ndy1 functions as an activator of transcription are in agreement with recently published data showing that Ndy1 promotes the transcriptional activation of the Hoxd1 gene. Ndy1 can also function as a repressor. Genes Nqo1 and Prdx4 are direct Ndy1 targets. First, Ndy1 but not its DELTACXXC mutant binds specific regions in the promoters of both genes. Second, whereas Ndy1 upregulates their expression, the DELTACXXC mutant does not, suggesting that binding to the promoter region is necessary for their induction); Mus musculus [Polytarchou 2008]
- physiological function (the KDM4 isozymes are involved in histone methylation, a reversible and dynamically regulated process. Various types of human cancers exhibit amplification or deletion of KDM4A-D members, which selectively demethylate lysine residues on histone H3, i.e. H3K9 and H3K36, thus implicating their activity in promoting carcinogenesis. Isozyme KDM4A is not associated with chromatin during mitosis, in contrast to isozyme KDM4C); Homo sapiens [Kupershmit 2014]
- physiological function (the KDM4 isozymes are involved in histone methylation, a reversible and dynamically regulated process. Various types of human cancers exhibit amplification or deletion of KDM4A-D members, which selectively demethylate lysine residues on histone H3, i.e. H3K9 and H3K36, thus implicating their activity in promoting carcinogenesis. Isozyme KDM4B is not associated with chromatin during mitosis, in contrast to isozyme KDM4C); Homo sapiens [Kupershmit 2014]
- physiological function (the KDM4 isozymes are involved in histone methylation, a reversible and dynamically regulated process. Various types of human cancers exhibit amplification or deletion of KDM4A-D members, which selectively demethylate lysine residues on histone H3, i.e. H3K9 and H3K36, thus implicating their activity in promoting carcinogenesis. Isozyme KDM4D is not associated with chromatin during mitosis, in contrast to isozyme KDM4C); Homo sapiens [Kupershmit 2014]
- physiological function (the KDM4 isozymes are involved in histone methylation, a reversible and dynamically regulated process. Various types of human cancers exhibit amplification or deletion of KDM4A-D members, which selectively demethylate lysine residues on histone H3, i.e. H3K9 and H3K36, thus implicating their activity in promoting carcinogenesis. Unlike KDM4A-B, isozyme KDM4C is associated with chromatin during mitosis. This association is accompanied by a decrease in the mitotic levels of H3K9me3. The C-terminal region, containing the Tudor domains of KDM4C, is essential for its association with mitotic chromatin, especially residue R919 on the proximal Tudor domain of KDM4C is critical for its association with chromatin during mitosis. The demethylase activity and the mitotic localization of KDM4C influence the integrity of mitotic chromosome segregation); Homo sapiens [Kupershmit 2014]
- physiological function histone demethylase Jhdm1a regulates hepatic gluconeogenesis, regulation of gluconeogenesis by Jhdm1a requires its demethylation activity. Jhdm1a is a key negative regulator of gluconeogenic gene expression. Jhdm1a regulates the expression of a major gluconeogenic regulator, C/EBPalpha, by its USF1-dependent association with the C/EBPa promoter and its subsequent demethylation of dimethylated H3K36 on the C/EBPa lpha locus; Homo sapiens [Pan 2012]
- physiological function Jhdm1a has a physiological role in hepatic gluconeogenesis in vivo, and this role is mediated by its histone demethylation activity; Mus musculus [Pan 2012]

References:
[Tsukada 2006] Tsukada, Y.; Fang, J.; Erdjument-Bromage, H.; Warren, M.E.; Borchers, C.H.; Tempst, P.; Zhang, Y. Histone demethylation by a family of JmjC domain-containing proteins (2006), Nature, 439, 811-816.
[Fang 2007] Fang, J.; Hogan, G.J.; Liang, G.; Lieb, J.D.; Zhang, Y. The Saccharomyces cerevisiae histone demethylase Jhd1 fine-tunes the distribution of H3K36me2 (2007), Mol. Cell. Biol., 27, 5055-5065.
[Pfau 2008] Pfau, R.; Tzatsos, A.; Kampranis, S.C.; Serebrennikova, O.B.; Bear, S.E.; Tsichlis, P.N. Members of a family of JmjC domain-containing oncoproteins immortalize embryonic fibroblasts via a JmjC domain-dependent process (2008), Proc. Natl. Acad. Sci. USA, 105, 1907-1912.
[Lagarou 2008] Lagarou, A.; Mohd-Sarip, A.; Moshkin, Y.; Chalkley, G.; Bezstarosti, K.; Demmers, J.; Verrijzer, C. dKDM2 couples histone H2A ubiquitylation to histone H3 demethylation during Polycomb group silencing (2008), Genes Dev., 22, 2799-2810.
[Cui 2008] Cui, L.; Fan, Q.; Cui, L.; Miao, J. Histone lysine methyltransferases and demethylases in Plasmodium falciparum (2008), Int. J. Parasitol., 38, 1083-1097.
[He 2008] He, J.; Kallin, E.M.; Tsukada, Y.; Zhang, Y. The H3K36 demethylase Jhdm1b/Kdm2b regulates cell proliferation and senescence through p15(Ink4b) (2008), Nat. Struct. Mol. Biol., 15, 1169-1175.
[Lan 2009] Lan, F.; Shi, Y. Epigenetic regulation: methylation of histone and non-histone proteins (2009), Sci. China C Life Sci., 52, 311-322.
[Peng 2011] Peng, Y.B.; Fan, B.; Han, X.L.; Xu, X.W.; Rothschild, M.F.; Yerle, M.; Liu, B. Molecular characterization of the porcine JHDM1A gene associated with average daily gain: evaluation its role in skeletal muscle development and growth (2011), Mol. Biol. Rep., 38, 4697-4704.
[He 2011] He, J.; Nguyen, A.T.; Zhang, Y. KDM2b/JHDM1b, an H3K36me2-specific demethylase, is required for initiation and maintenance of acute myeloid leukemia (2011), Blood, 117, 3869-3880.
[Ishimura 2012] Ishimura, A.; Minehata, K.; Terashima, M.; Kondoh, G.; Hara, T.; Suzuki, T. Jmjd5, an H3K36me2 histone demethylase, modulates embryonic cell proliferation through the regulation of Cdkn1a expression (2012), Development, 139, 749-759.
[Hillringhaus 2011] Hillringhaus, L.; Yue, W.W.; Rose, N.R.; Ng, S.S.; Gileadi, C.; Loenarz, C.; Bello, S.H.; Bray, J.E.; Schofield, C.J.; Oppermann, U. Structural and evolutionary basis for the dual substrate selectivity of human KDM4 histone demethylase family (2011), J. Biol. Chem., 286, 41616-41625.
[Pan 2012] Pan, D.; Mao, C.; Zou, T.; Yao, A.Y.; Cooper, M.P.; Boyartchuk, V.; Wang, Y.X. The histone demethylase Jhdm1a regulates hepatic gluconeogenesis (2012), PLoS Genet., 8, e1002761.
[Fnu 2011] Fnu, S.; Williamson, E.; De Haro, L.; Brenneman, M.; Wray, J.; Shaheen, M.; Radhakrishnan, K.; Lee, S.; Nickoloff, J.; Hromas, R. Methylation of histone H3 lysine 36 enhances DNA repair by nonhomologous end-joining (2011), Proc. Natl. Acad. Sci. USA, 108, 540-545.
[Ryu 2014] Ryu, H.; Ahn, S. Yeast histone H3 lysine 4 demethylase Jhd2 regulates mitotic ribosomal DNA condensation (2014), BMC Biol., 12, 75 .
[Kupershmit 2014] Kupershmit, I.; Khoury-Haddad, H.; Awwad, S.W.; Guttmann-Raviv, N.; Ayoub, N. KDM4C (GASC1) lysine demethylase is associated with mitotic chromatin and regulates chromosome segregation during mitosis (2014), Nucleic Acids Res., 42, 6168-6182 .
[Liu 2017] Liu, H.; Wang, C.; Lee, S.; Deng, Y.; Wither, M.; Oh, S.; Ning, F.; Dege, C.; Zhang, Q.; Liu, X.; Johnson, A.M.; Zang, J.; Chen, Z.; Janknecht, R.; Hansen, K.; Marrack, P.; Li, C.Y.; Kappler, J.W.; Hagman, J.; Zhang, G. Clipping of arginine-methylated histone tails by JMJD5 and JMJD7 (2017), Proc. Natl. Acad. Sci. USA, 114, E7717-E7726 .
[Polytarchou 2008] Polytarchou, C.; Pfau, R.; Hatziapostolou, M.; Tsichlis, P. The JmjC domain histone demethylase Ndy1 regulates redox homeostasis and protects cells from oxidative stress (2008), Mol. Cell. Biol., 28, 7451-7464 .
[Ding 2020] Ding, G.; Xu, X.; Li, D.; Chen, Y.; Wang, W.; Ping, D.; Jia, S.; Cao, L. Fisetin inhibits proliferation of pancreatic adenocarcinoma by inducing DNA damage via RFXAP/KDM4A-dependent histone H3K36 demethylation (2020), Cell Death Dis., 11, 893 .
[Zhou 2017] Zhou, J.; Wang, F.; Xu, C.; Zhou, Z.; Zhang, W. The histone demethylase JMJD2A regulates the expression of BDNF and mediates neuropathic pain in mice (2017), Exp. Cell Res., 361, 155-162 .
[Kwon 2021] Kwon, D.H.; Kang, J.Y.; Joung, H.; Kim, J.Y.; Jeong, A.; Min, H.K.; Shin, S.; Lee, Y.G.; Kim, Y.K.; Seo, S.B.; Kook, H. SRF is a nonhistone methylation target of KDM2B and SET7 in the regulation of skeletal muscle differentiation (2021), Exp. Mol. Med., 53, 250-263 .
[Separovich 2022] Separovich, R.J.; Wong, M.W.M.; Bartolec, T.K.; Hamey, J.J.; Wilkins, M.R. Site-specific phosphorylation of histone H3K36 methyltransferase Set2p and demethylase Jhd1p is required for stress responses in Saccharomyces cerevisiae (2022), J. Mol. Biol., 434, 167500 .
[Staberg 2018] Staberg, M.; Rasmussen, R.D.; Michaelsen, S.R.; Pedersen, H.; Jensen, K.E.; Villingshoj, M.; Skjoth-Rasmussen, J.; Brennum, J.; Vitting-Seerup, K.; Poulsen, H.S.; Hamerlik, P. Targeting glioma stem-like cell survival and chemoresistance through inhibition of lysine-specific histone demethylase KDM2B (2018), Mol. Oncol., 12, 406-420 .
[Turberfield 2019] Turberfield, A.H.; Kondo, T.; Nakayama, M.; Koseki, Y.; King, H.W.; Koseki, H.; Klose, R.J. KDM2 proteins constrain transcription from CpG island gene promoters independently of their histone demethylase activity (2019), Nucleic Acids Res., 47, 9005-9023 .